Subunit: SNX2
Organism: Homo sapiens

Complexes listed under this subunit:
- SNX complex (SNX2), oligomeric: SNX2 [CORUM; PMID 9819414]
- SNX2-SNX6 sorting nexin complex: SNX2, SNX6 [ComplexPortal; PMID 37322239, 14755292, 37089068, 38033809]
- SNX2-SNX5 sorting nexin complex: SNX2, SNX5 [ComplexPortal, hu.MAP2; PMID 37322239, 14755292, 37089068, 38033809]
- SNX2-SNX32 sorting nexin complex: SNX2, SNX32 [ComplexPortal; PMID 37089068, 37158588, 37322239, 14755292, 38033809]